Organism: Homo sapiens

Regulation collected from pathway and interaction resources:
- AR (Androgen receptor) regulates transcription of [this gene product] [HTRIdb; PMID 20610535]
- E2F4 (Transcription factor E2F4) regulates transcription of [this gene product] [HTRIdb, JASPAR, PAZAR, DoRothEA confidence C; PMID 17531812]
- FOXP3 (Forkhead box protein P3) regulates transcription of [this gene product] [HTRIdb; PMID 20554955]
- MYC (Myc proto-oncogene protein) induces transcription of [this gene product] [DoRothEA-A, HTRI, HTRIdb, RegNetwork, TRED, DoRothEA confidence A; PMID 12747840]

Intercellular roles and location: intracellular

Target: KIAA1586
Identifier: Q9HCI6
Protein name: E3 SUMO-protein ligase KIAA1586